PSORS1C2 (Homo sapiens): relations recorded in Comparative Toxicogenomics Database

PSORS1C2 is affected by 2,2',4,4'-Tetrabromodiphenyl ether [PMID 23146750]; 2,3,7,8-tetrachlorodibenzodioxine [PMID 23152189]; Arsenic [PMID 32525701]; Lactic Acid [PMID 30851411]; Resveratrol [PMID 23557933]; cisplatin [PMID 27392435].